A KEGG ortholog group

[Pathways]
  cGMP-PKG signaling pathway (map04022)
  Hormone signaling (map04081)
  Gap junction (map04540)
  Platelet activation (map04611)
  Circadian entrainment (map04713)
  Thermogenesis (map04714)
  Long-term depression (map04730)
  Olfactory transduction (map04740)
  Regulation of lipolysis in adipocytes (map04923)
  Renin secretion (map04924)
  Salivary secretion (map04970)

[Diseases]
  Spondylometaphyseal dysplasia (H02185)
  Acromesomelic dysplasia (H02543)

[Functional classification]
  KEGG Orthology (KO) > Brite Hierarchies > Protein families: metabolism > Protein kinases
  Enzymes > 2. Transferases > 2.7  Transferring phosphorus-containing groups > 2.7.11  Protein-serine/threonine kinases > 2.7.11.12  cGMP-dependent protein kinase
  Protein kinases > Serine/threonine kinases: AGC group > PKG family

The ortholog described above: cGMP-dependent protein kinase 2
KEGG ortholog K19477
Symbol: PRKG2
EC: 2.7.11.12

[Genes in model organisms]
  Homo sapiens (human): PRKG2
  Mus musculus (house mouse): Prkg2
  Rattus norvegicus (rat): Prkg2
  Danio rerio (zebrafish): prkg2, prkg3, prkg2l

[Cross-references]
  GO: 0004692

[References]
  Wagner C et al. Role of cGMP-kinase II in the control of renin secretion and renin expression. J Clin Invest 102:1576-82 (1998) PMID:9788971
  Orstavik S et al. Molecular cloning, cDNA structure, and chromosomal localization of the human type II cGMP-dependent protein kinase. Biochem Biophys Res Commun 220:759-65 (1996) PMID:8607838
